GguR regulon
Acidovorax avenae subsp. citrulli AAC00-1, RegPrecise 3

Biological process: Glucarate utilization; Galactarate utilization; Galacturonate utilization; Glucuronate utilization
Regulator family: GntR/Others
Regulator locus tag: Aave_2589
Regulog: GguR - Comamonadaceae
Regulator type: Transcription factor
Size: 11 genes in 3 operons
Method: comparative genomics reconstruction; positions are relative to the first gene's start codon

Regulated operons:
Operon gguR
  Site: ATGTTGTCGTACAACGC at -38 (score 5.3)
  gguR (Aave_2589): Predicted D-glucarate or D-galactorate utilization regulator, GntR family
Operon udh-uxuL1-uxuP-uxuQ-uxuM-garD-uxuL2-tctC2
  Site: GCGTTGTACGACAACAT at -17 (score 5.3)
  udh (Aave_2590): Uronate dehydrogenase (EC 1.1.1.203)
  uxuL1 (Aave_2591): Predicted glucuronolactone/galactarolactone lactonase
  uxuP (Aave_2592): Predicted glucuronate /galacturonate TRAP-type transporter, periplasmic component
  uxuQ (Aave_2593): Predicted glucuronate /galacturonate TRAP-type transporter, small permease component
  uxuM (Aave_2594): Predicted glucuronate /galacturonate TRAP-type transporter, large permease component
  garD (Aave_2595): D-galactarate dehydratase (EC 4.2.1.42)
  uxuL2 (Aave_2596): Predicted glucuronolactone/galactarolactone lactonase
  tctC2 (Aave_2597): Tripartite tricarboxylate transporter family receptor, putative transporter for uronates
Operon tctC1-kdgD
  Sites: CAGTTGTATGATGACGT at -38 (score 4.8); ATGATGACGTACAACAT at -31 (score 4.6)
  tctC1 (Aave_2588): Tripartite tricarboxylate transporter family receptor, putative transporter for uronates
  kdgD (Aave_2587): 5-dehydro-4-deoxyglucarate dehydratase (EC 4.2.1.41)
